# x
Organism: Homo sapiens
Source: TFcensus, tfcensus class

Members (344):
- 2, ADAMTS17, ADAR, ADGRA1, AHDC1, AKAP8, AKAP8L, ANAPC2, APTX, ARID2, ATMIN, BAZ2A, BAZ2B, BDP1, BOD1L1, BPNT1, BRD9, BRPF1, CBLL1, CBX2, CCDC71, CD36, CENPB, CERS2, CERS4, CERS5, CHD1, CHD2, CHD6, CHD7, CHD9, CHRAC1, COPS2, COPS3, COPS4, CPSF4, CPSF4L, CSDC2, CSDE1, CUL1, CUL2, CUL3, CUL4A, CUL4B, CUL5, DEK, DEPDC1, DEPDC1B, DEPDC4, DEPDC5
- DEPDC7, DEPTOR, DHX34, DHX57, DISP3, DMAP1, DMC1, DNAJC1, DOT1L, DPF3, DSP, DUS3L, DUSP12, DVL1, DVL2, DVL3, DZIP1, DZIP1L, EDF1, EEA1, EIF3C, EIF3CL, EIF3K, EP400, EWSR1, EXOC2, FAM171B, FARSA, FARSB, FBN1, FBXO41, FGD1, FMNL2, FOXB2, FOXD4L5, FOXO6, GATAD2A, GATAD2B, GLYR1, GPATCH8, GPR155, GRM6, GTF2E2, GTF2F1, GTF2F2, GTF2H2, GTF2H2C, GTF2IRD2, GTF2IRD2B, GTF3A
- GVQW3, H1-0, H1-1, H1-10, H1-2, H1-3, H1-4, H1-5, H1-6, H1-8, HELZ, HELZ2, HES6, HLA-DQB2, HLA-DRB1, HLA-DRB5, HMG20A, HMG20B, HMGA2, HMGB1, HMGB1P1, HMGB2, HMGB3, HMGB4, HMGXB3, HMGXB4, HOPX, HP1BP3, HSFX2, IGHM, INF2, IQCN, JRKL, KAT5, KAT6A, KAT6B, KAT7, KAT8, KIN, KMT2C, KNTC1, KRTAP5-1, KRTAP9-9, LARP1, LARP1B, LARP4, LARP4B, LARP6, LARP7, LGR4
- LIN28A, LIN28B, MACC1, MACF1, MBD1, MBD2, MBD3, MBD4, MBNL1, MBNL2, MECP2, MET, MGMT, MIER2, MINK1, MKRN1, MKRN2, MKRN3, MRPL28, MRRF, MST1R, MTA1, MTA2, MTA3, MYRFL, NANOGNB, NCOA2, NCOR1, NCOR2, NR0B2, NRK, NUFIP1, NUP42, OTOP3, PARP12, PBRM1, PCSK6, PDS5B, PHF21A, PIKFYVE, PKHD1, PKHD1L1, PLEK2, PLEKHA4, PLXNA1, PLXNA2, PLXNA3, PLXNB1, PLXNB2, PLXNB3
- PLXNC1, PLXND1, PMS1, POGK, POGZ, POLE3, POLE4, POLR2L, PPP1R10, PPP1R13L, PPP2R3B, PRB3, PREX1, PREX2, PRH2, PRMT3, PRR12, PRR3, PSMD11, PSMD12, RAD51, RAG1, RAPGEF3, RAPGEF4, RAPGEF5, RBM10, RBM20, RBM22, RBM26, RBM27, RBM5, RBM6, RBSN, RC3H1, RELL2, REPIN1, RFX6, RGS11, RGS6, RGS7, RGS9, RHOXF2B, RIOK2, RNASE2, RNF113A, RNF113B, RNF114, RNF125, RNF138, RNF166
- RPA2, RPA4, SCML4, SEMA4A, SETDB1, SETDB2, SF3A2, SF3A3, SHPRH, SKIDA1, SLC22A4, SLC2A4RG, SLC39A10, SLC4A10, SMAD6, SMAD7, SMARCA1, SMARCA5, SMARCC1, SMARCC2, SMARCE1, SORBS2, SP140, SRCAP, SSB, SSH1, SSH2, SSH3, SSRP1, SUZ12, TCEAL8, TERF2IP, TGIF2, TIGD2, TIGD3, TIGD4, TIGD5, TIGD6, TIGD7, TIPARP, TMEM235, TOX, TRAFD1, TRIM23, TRIM3, TRIM32, TRIT1, TRMT1, TRMT1L, TTF1
- TUT1, U2AF1, U2AF1L4, UBE2K, UBR4, UNK, USP39, VPS72, WNT8B, XPA, YBX2, YEATS4, YOD1, ZBP1, ZC3H10, ZC3H13, ZC3H14, ZC3H18, ZC3H4, ZC3H6, ZC3H7A, ZC3H7B, ZC3H8, ZC3HAV1, ZDHHC11, ZDHHC19, ZFP36, ZFP57, ZFP90, ZFR, ZFR2, ZFTA, ZGPAT, ZMAT1, ZMAT5, ZNF512B, ZNF528, ZNF638, ZNF738, ZNF805, ZNF813, ZNF814, ZNF891, ZRSR2